CellML model, repository Chaste/cellml: severi_fantini_charawi_difrancesco_2012

Publication: PMID 22711956

electrophysiology cardiac

Component Membrane
  values: R = 8314.47 joule per kilomole kelvin, T = 310 kelvin, F = 96485.3 coulomb per mole, C = 3.2e-05 microF, V = -52 millivolt
  i_tot = i_f + i_Kr + i_Ks + i_to + i_NaK + i_NaCa + i_Na + i_CaL + i_CaT + i_KACh
  d(V)/dtime = (-i_tot) / C
  RTONF = R * T / F
Component Rate_modulation_experiments
  values: Iva_3_uM = 0, Cs_5_mM = 0, ACh = 0 millimolar, Iso_1_uM = 0, BAPTA_10_mM = 0
Component Ionic_values
  values: Nao = 140 millimolar, Ki = 140 millimolar, Ko = 5.4 millimolar, Cao = 1.8 millimolar
  E_Na = RTONF * ln(Nao / Nai)
  E_K = RTONF * ln(Ko / Ki)
  E_Ca = 0.5 * RTONF * ln(Cao / Ca_sub)
Component Nai_concentration
  values: Nai_ = 7.5 millimolar
  d(Nai_)/dtime = (-1) * (i_Na + i_fNa + i_siNa + 3 * i_NaK + 3 * i_NaCa) / (1 * (V_i + V_sub) * F)
  Nai = {7.5 if BAPTA_10_mM > 0; otherwise Nai_}
Component i_f
  values: Km_f = 45 millimolar
  g_f_Na = {0.03 * (1 - 0.66) if Iva_3_uM >= 1; otherwise 0.03}
  g_f_K = {0.03 * (1 - 0.66) if Iva_3_uM >= 1; otherwise 0.03}
  ICs_on_Icontrol = {10.6015 / 5 / (10.6015 / 5 + exp((-0.71) * V / 25)) if Cs_5_mM >= 1; otherwise 1}
  i_fNa = y^2 * Kc / (Kc + Km_f) * g_f_Na * (V - E_Na) * ICs_on_Icontrol
  i_fK = y^2 * Kc / (Kc + Km_f) * g_f_K * (V - E_K) * ICs_on_Icontrol
  i_f = i_fNa + i_fK
Component i_f_y_gate
  values: y = 0.181335
  ACh_shift = {-1 - 9.898 * (1 * ACh)^0.618 / ((1 * ACh)^0.618 + 0.00122423) if ACh > 0; otherwise 0}
  Iso_shift = {7.5 if Iso_1_uM > 0; otherwise 0}
  tau_y = 0.716653 / (0.0708 * exp((-(V + 5 - ACh_shift - Iso_shift)) / 20.2791) + 10.6 * exp((V - ACh_shift - Iso_shift) / 18))
  y_infinity = 1 / (1 + exp((V + 52.5 - ACh_shift - Iso_shift) / 9))
  d(y)/dtime = (y_infinity - y) / tau_y
Component i_NaK
  values: Km_Kp = 1.4 millimolar, Km_Nap = 14 millimolar, i_NaK_max = 0.063 nanoA
  Iso_increase = {1.2 if Iso_1_uM > 0; otherwise 1}
  i_NaK = Iso_increase * i_NaK_max * (1 + (Km_Kp / Kc)^1.2)^(-1) * (1 + (Km_Nap / Nai)^1.3)^(-1) * (1 + exp((-(V - E_Na + 110)) / 20))^(-1)
Component i_NaCa
  values: K_NaCa = 4 nanoA, Qci = 0.1369, Qn = 0.4315, Qco = 0, K3ni = 26.44 millimolar, Kci = 0.0207 millimolar, K1ni = 395.3 millimolar, K2ni = 2.289 millimolar, Kcni = 26.44 millimolar, K3no = 4.663 millimolar, K1no = 1628 millimolar, K2no = 561.4 millimolar, Kco = 3.663 millimolar
  i_NaCa = K_NaCa * (x2 * k21 - x1 * k12) / (x1 + x2 + x3 + x4)
  x1 = k41 * k34 * (k23 + k21) + k21 * k32 * (k43 + k41)
  x2 = k32 * k43 * (k14 + k12) + k41 * k12 * (k34 + k32)
  x3 = k14 * k43 * (k23 + k21) + k12 * k23 * (k43 + k41)
  x4 = k23 * k34 * (k14 + k12) + k14 * k21 * (k34 + k32)
  k43 = Nai / (K3ni + Nai)
  k12 = Ca_sub / Kci * exp((-Qci) * V / RTONF) / di
  k14 = Nai / K1ni * Nai / K2ni * (1 + Nai / K3ni) * exp(Qn * V / (2 * RTONF)) / di
  k41 = exp((-Qn) * V / (2 * RTONF))
  di = 1 + Ca_sub / Kci * (1 + exp((-Qci) * V / RTONF) + Nai / Kcni) + Nai / K1ni * (1 + Nai / K2ni * (1 + Nai / K3ni))
  k34 = Nao / (K3no + Nao)
  k21 = Cao / Kco * exp(Qco * V / RTONF) / do
  k23 = Nao / K1no * Nao / K2no * (1 + Nao / K3no) * exp((-Qn) * V / (2 * RTONF)) / do
  k32 = exp(Qn * V / (2 * RTONF))
  do = 1 + Cao / Kco * (1 + exp(Qco * V / RTONF)) + Nao / K1no * (1 + Nao / K2no * (1 + Nao / K3no))
Component i_Na
  values: g_Na = 0.0125 microS
  E_mh = RTONF * ln((Nao + 0.12 * Kc) / (Nai + 0.12 * Ki))
  i_Na = g_Na * m^3 * h * (V - E_mh)
Component i_Na_m_gate
  values: m = 0.440132, delta_m = 1e-05 millivolt
  E0_m = V + 41
  alpha_m = {2000 if abs(E0_m) < delta_m; otherwise 200 * E0_m / (1 - exp((-0.1) * E0_m))}
  beta_m = 8000 * exp((-0.056) * (V + 66))
  d(m)/dtime = alpha_m * (1 - m) - beta_m * m
Component i_Na_h_gate
  values: h = 1.36769e-05
  alpha_h = 20 * exp((-0.125) * (V + 75))
  beta_h = 2000 / (320 * exp((-0.1) * (V + 75)) + 1)
  d(h)/dtime = alpha_h * (1 - h) - beta_h * h
Component i_CaL
  values: P_CaL = 0.2 nanoA per millimolar
  Iso_increase = {1.23 if Iso_1_uM > 0; otherwise 1}
  i_siCa = 2 * P_CaL * (V - 0) / (RTONF * (1 - exp((-1) * (V - 0) * 2 / RTONF))) * (Ca_sub - Cao * exp((-2) * (V - 0) / RTONF)) * dL * fL * fCa
  i_siK = 0.000365 * P_CaL * (V - 0) / (RTONF * (1 - exp((-1) * (V - 0) / RTONF))) * (Ki - Kc * exp((-1) * (V - 0) / RTONF)) * dL * fL * fCa
  i_siNa = 1.85e-05 * P_CaL * (V - 0) / (RTONF * (1 - exp((-1) * (V - 0) / RTONF))) * (Nai - Nao * exp((-1) * (V - 0) / RTONF)) * dL * fL * fCa
  ACh_block = 0.31 * ACh / (ACh + 9e-05)
  i_CaL = (i_siCa + i_siK + i_siNa) * (1 - ACh_block) * 1 * Iso_increase
Component i_CaL_dL_gate
  values: dL = 0
  Iso_shift = {-8 if Iso_1_uM > 0; otherwise 0}
  Iso_slope = {0.69 if Iso_1_uM > 0; otherwise 1}
  dL_infinity = 1 / (1 + exp((-(V + 20.3 - Iso_shift)) / (Iso_slope * 4.2)))
  tau_dL = 0.001 / (alpha_dL + beta_dL)
  alpha_dL = (-0.02839) * (adVm + 41.8 - Iso_shift) / (exp((-(adVm + 41.8 - Iso_shift)) / 2.5) - 1) - 0.0849 * (adVm + 6.8 - Iso_shift) / (exp((-(adVm + 6.8 - Iso_shift)) / 4.8) - 1)
  adVm = {-41.8 if V = -41.8; 0 if V = 0; -6.80001 if V = -6.8; otherwise V}
  beta_dL = 0.01143 * (bdVm + 1.8 - Iso_shift) / (exp((bdVm + 1.8 - Iso_shift) / 2.5) - 1)
  bdVm = {-1.80001 if V = -1.8; otherwise V}
  d(dL)/dtime = (dL_infinity - dL) / tau_dL
Component i_CaL_fL_gate
  values: fL = 0.497134
  fL_infinity = 1 / (1 + exp((V + 37.4) / 5.3))
  tau_fL = 0.001 * (44.3 + 230 * exp(-((V + 36) / 10)^2))
  d(fL)/dtime = (fL_infinity - fL) / tau_fL
Component i_CaL_fCa_gate
  values: fCa = 0.697999, alpha_fCa = 0.01 per second, Km_fCa = 0.00035 millimolar
  fCa_infinity = Km_fCa / (Km_fCa + Ca_sub)
  tau_fCa = 0.001 * fCa_infinity / alpha_fCa
  d(fCa)/dtime = (fCa_infinity - fCa) / tau_fCa
Component i_CaT
  values: P_CaT = 0.02 nanoA per millimolar
  i_CaT = 2 * P_CaT * V / (RTONF * (1 - exp((-1) * V * 2 / RTONF))) * (Ca_sub - Cao * exp((-2) * V / RTONF)) * dT * fT
Component i_CaT_dT_gate
  values: dT = 0
  dT_infinity = 1 / (1 + exp((-(V + 38.3)) / 5.5))
  tau_dT = 0.001 / (1.068 * exp((V + 38.3) / 30) + 1.068 * exp((-(V + 38.3)) / 30))
  d(dT)/dtime = (dT_infinity - dT) / tau_dT
Component i_CaT_fT_gate
  values: fT = 0
  fT_infinity = 1 / (1 + exp((V + 58.7) / 3.8))
  tau_fT = 1 / (16.67 * exp((-(V + 75)) / 83.3) + 16.67 * exp((V + 75) / 15.38))
  d(fT)/dtime = (fT_infinity - fT) / tau_fT
Component Ca_SR_release
  values: R = 0.912317, O = 1.73402e-07, I = 7.86182e-08, RI = 0.211148, ks = 2.5e+08 per second, MaxSR = 15, MinSR = 1, EC50_SR = 0.45 millimolar, HSR = 2.5, koCa = 10000 per millimolar2 second, kiCa = 500 per millimolar second, kim = 5 per second, kom = 60 per second
  j_SRCarel = ks * O * (Ca_jsr - Ca_sub)
  kCaSR = MaxSR - (MaxSR - MinSR) / (1 + (EC50_SR / Ca_jsr)^HSR)
  koSRCa = koCa / kCaSR
  kiSRCa = kiCa * kCaSR
  d(R)/dtime = kim * RI - kiSRCa * Ca_sub * R - (koSRCa * Ca_sub^2 * R - kom * O)
  d(O)/dtime = koSRCa * Ca_sub^2 * R - kom * O - (kiSRCa * Ca_sub * O - kim * I)
  d(I)/dtime = kiSRCa * Ca_sub * O - kim * I - (kom * I - koSRCa * Ca_sub^2 * RI)
  d(RI)/dtime = kom * I - koSRCa * Ca_sub^2 * RI - (kim * RI - kiSRCa * Ca_sub * R)
Component Ca_intracellular_fluxes
  values: tau_dif_Ca = 4e-05 second, tau_tr = 0.04 second, P_up_basal = 12 millimolar per second, K_up = 0.0006 millimolar
  b_up = {-0.25 if Iso_1_uM > 0; 0.7 * ACh / (9e-05 + ACh) if ACh > 0; otherwise 0}
  P_up = P_up_basal * (1 - b_up)
  j_Ca_dif = (Ca_sub - Cai) / tau_dif_Ca
  j_up = P_up / (1 + K_up / Cai)
  j_tr = (Ca_nsr - Ca_jsr) / tau_tr
Component Ca_buffering
  values: TC_tot = 0.031 millimolar, TMC_tot = 0.062 millimolar, CM_tot = 0.045 millimolar, CQ_tot = 10 millimolar, fTMM = 0.501049, fCMi = 0.0373818, fCMs = 0.0543814, fTC = 0.0180519, fTMC = 0.281244, fCQ = 0.299624, kf_TC = 88800 per millimolar second, kf_TMM = 2277 per millimolar second, kf_TMC = 227700 per millimolar second, kf_CM = 227700 per millimolar second, kf_CQ = 534 per millimolar second, kb_TC = 446 per second, kb_TMC = 7.51 per second, kb_TMM = 751 per second, kb_CM = 542 per second, kb_CQ = 445 per second, Mgi = 2.5 millimolar
  d(fTC)/dtime = delta_fTC
  delta_fTC = kf_TC * Cai * (1 - fTC) - kb_TC * fTC
  d(fTMC)/dtime = delta_fTMC
  delta_fTMC = kf_TMC * Cai * (1 - (fTMC + fTMM)) - kb_TMC * fTMC
  d(fTMM)/dtime = delta_fTMM
  delta_fTMM = kf_TMM * Mgi * (1 - (fTMC + fTMM)) - kb_TMM * fTMM
  d(fCMi)/dtime = delta_fCMi
  delta_fCMi = kf_CM * Cai * (1 - fCMi) - kb_CM * fCMi
  d(fCMs)/dtime = delta_fCMs
  delta_fCMs = kf_CM * Ca_sub * (1 - fCMs) - kb_CM * fCMs
  d(fCQ)/dtime = delta_fCQ
  delta_fCQ = kf_CQ * Ca_jsr * (1 - fCQ) - kb_CQ * fCQ
Component Ca_dynamics
  values: Cai = 1e-05 millimolar, Ca_nsr = 1.05386 millimolar, Ca_jsr = 0.316763 millimolar, Ca_sub = 1e-05 millimolar, kfBAPTA = 940000 per millimolar second, kbBAPTA = 119.38 per second, fBAPTA = 0 millimolar, fBAPTA_sub = 0 millimolar, T = 6.928 second
  BAPTA = {10 if BAPTA_10_mM > 0 and time > T; otherwise 0}
  d(Cai)/dtime = 1 * (j_Ca_dif * V_sub - j_up * V_nsr) / V_i - (CM_tot * delta_fCMi + TC_tot * delta_fTC + TMC_tot * delta_fTMC) - (kfBAPTA * Cai * (BAPTA - fBAPTA) - kbBAPTA * fBAPTA)
  d(fBAPTA)/dtime = kfBAPTA * Cai * (BAPTA - fBAPTA) - kbBAPTA * fBAPTA
  d(Ca_sub)/dtime = j_SRCarel * V_jsr / V_sub - ((i_siCa + i_CaT - 2 * i_NaCa) / (2 * F * V_sub) + j_Ca_dif + CM_tot * delta_fCMs) - (kfBAPTA * Ca_sub * (BAPTA - fBAPTA_sub) - kbBAPTA * fBAPTA_sub)
  d(fBAPTA_sub)/dtime = kfBAPTA * Ca_sub * (BAPTA - fBAPTA_sub) - kbBAPTA * fBAPTA_sub
  d(Ca_nsr)/dtime = j_up - j_tr * V_jsr / V_nsr
  d(Ca_jsr)/dtime = j_tr - (j_SRCarel + CQ_tot * delta_fCQ)
Component Cell_parameters
  values: V_jsr_part = 0.0012, V_i_part = 0.46, V_nsr_part = 0.0116, R_cell = 4 micrometre, L_cell = 70 micrometre, L_sub = 0.02 micrometre
  V_cell = 1e-09 * pi * R_cell^2 * L_cell
  V_sub = 1e-09 * 2 * pi * L_sub * (R_cell - L_sub / 2) * L_cell
  V_jsr = V_jsr_part * V_cell
  V_i = V_i_part * V_cell - V_sub
  V_nsr = V_nsr_part * V_cell
Component i_to
  values: g_to = 0.002 microS
  i_to = g_to * (V - E_K) * q * r
Component i_to_q_gate
  values: q = 0.50614
  q_infinity = 1 / (1 + exp((V + 49) / 13))
  tau_q = 0.001 * 0.6 * (65.17 / (0.57 * exp((-0.08) * (V + 44)) + 0.065 * exp(0.1 * (V + 45.93))) + 10.1)
  d(q)/dtime = (q_infinity - q) / tau_q
Component i_to_r_gate
  values: r = 0.0144605
  r_infinity = 1 / (1 + exp((-(V - 19.3)) / 15))
  tau_r = 0.001 * 0.66 * 1.4 * (15.59 / (1.037 * exp(0.09 * (V + 30.61)) + 0.369 * exp((-0.12) * (V + 23.84))) + 2.98)
  d(r)/dtime = (r_infinity - r) / tau_r
Component i_Kr
  values: g_Kr = 0.0021637 microS
  i_Kr = g_Kr * (V - E_K) * (0.9 * paF + 0.1 * paS) * piy
Component i_Kr_pa_gate
  values: paS = 0.322999, paF = 0.099051
  alfapaF = 1 / (1 + exp((-(V + 23.2)) / 6.6)) / (0.846554 / (37.2 * exp(V / 11.9) + 0.96 * exp((-V) / 18.5)))
  betapaF = 4 * ((37.2 * exp(V / 15.9) + 0.96 * exp((-V) / 22.5)) / 0.846554 - 1 / (1 + exp((-(V + 23.2)) / 10.6)) / (0.846554 / (37.2 * exp(V / 15.9) + 0.96 * exp((-V) / 22.5))))
  pa_infinity = 1 / (1 + exp((-(V + 14.8)) / 8.5))
  tau_paS = 0.846554 / (4.2 * exp(V / 17) + 0.15 * exp((-V) / 21.6))
  tau_paF = 1 / (30 * exp(V / 10) + exp((-V) / 12))
  d(paS)/dtime = (pa_infinity - paS) / tau_paS
  d(paF)/dtime = (pa_infinity - paF) / tau_paF
Component i_Kr_pi_gate
  values: piy = 0.705411
  tau_pi = 1 / (100 * exp((-V) / 54.645) + 656 * exp(V / 106.157))
  pi_infinity = 1 / (1 + exp((V + 28.6) / 17.1))
  d(piy)/dtime = (pi_infinity - piy) / tau_pi
Component i_Ks
  g_Ks = {1.2 * 0.0016576 if Iso_1_uM > 0; otherwise 0.0016576}
  E_Ks = RTONF * ln((Ko + 0 * Nao) / (Ki + 0 * Nai))
  i_Ks = g_Ks * (V - E_Ks) * n^2
Component i_Ks_n_gate
  values: n = 0, shift = 0 millivolt
  Iso_shift = {-14 if Iso_1_uM > 0; otherwise 0}
  n_infinity = 14 / (1 + exp((-(V - 40 - Iso_shift)) / 12)) / (14 / (1 + exp((-(V - 40 - Iso_shift)) / 12)) + 1 * exp((-(V - Iso_shift)) / 45))
  tau_n = 1 / (alpha_n + beta_n)
  alpha_n = 28 / (1 + exp((-(V - 40 - Iso_shift)) / 3))
  beta_n = 1 * exp((-(V - Iso_shift - shift - 5)) / 25)
  d(n)/dtime = (n_infinity - n) / tau_n
Component i_KACh
  values: g_KACh = 0.00864 microS
  i_KACh = {g_KACh * (V - E_K) * (1 + exp((V + 20) / 20)) * a if ACh > 0; otherwise 0}
Component i_KACh_a_gate
  values: a = 0
  alpha_a = (3.5988 - 0.025641) / (1 + 1.2155e-06 / (1 * ACh)^1.6951) + 0.025641
  beta_a = 10 * exp(0.0133 * (V + 40))
  a_infinity = alpha_a / (alpha_a + beta_a)
  tau_a = 1 / (alpha_a + beta_a)
  d(a)/dtime = (a_infinity - a) / tau_a